# tau-cadinol synthase
EC 4.2.3.173
Class: Lyases > Carbon-oxygen lyases > Acting on phosphates
Systematic name: (2E,6E)-farnesyl-diphosphate diphosphate-lyase (cyclizing, tau-cadinol-forming)

Reaction:
(2E,6E)-farnesyl diphosphate + H2O = tau-cadinol + diphosphate

Reactions in KEGG:
trans,trans-Farnesyl diphosphate + H2O <=> tau-Cadinol + Diphosphate (R11838)

Substrates:
(2E,6E)-farnesyl diphosphate; H2O

Products:
tau-cadinol; diphosphate

Comment:
Isolated from the plant Inula hupehensis. The enzyme also gives 10-epi-juneol and traces of other terpenoids, see EC 4.2.3.172, 10-epi-juneol synthase. It has also been isolated from the plants maize (Zea mays) and lavender (Lavandula angustifolia).

Orthologs:
tau-cadinol synthase (TPS7, K28961)

History:
EC 4.2.3.173 created 2017

References:
Gou JB et al. Molecular cloning and functional analysis of a 10-epi-junenol synthase from Inula hupehensis. Plant Physiol Biochem 106:288-94 (2016) PMID:27231873
Jullien F et al. Isolation and functional characterization of a tau-cadinol synthase, a new sesquiterpene synthase from Lavandula angustifolia. Plant Mol Biol 84:227-41 (2014) PMID:24078339
Ren F et al. Functional characterization of ZmTPS7 reveals a maize tau-cadinol synthase involved in stress response. Planta 244:1065-1074 (2016) PMID:27421723
